Published model iRS1563: Glutathione metabolism
Organism: Zea mays
18 reactions and 23 genes.
The model file names no subsystems; reactions are grouped by the subsystem or pathway that their identifiers have in BiGG, VMH, KEGG or MetaCyc, so a group may be only a fragment of its pathway.

- 2 H2O + ATP + 5-Oxoproline -> ADP + Orthophosphate + L-Glutamate + 4 H+ in the cytoplasm. 5-oxo-L-proline amidohydrolase (ATP-hydrolysing), no gene assigned.
- ATP + L-Glutamate + 2 H+ + L-Cysteine <-> ADP + Orthophosphate + gamma-L-Glutamyl-L-cysteine in the cytoplasm. L-glutamate:L-cysteine gamma-ligase (ADP-forming), encoded by LOC541990 [GRMZM2G146246] or LOC541990 [GRMZM2G146246] or LOC100216831 [GRMZM2G042040] or LOC541990 [GRMZM2G146246] or LOC103650740 [GRMZM2G052625] or LOC542587 [GRMZM2G028556] or LOC103650740 [GRMZM2G052625] or LOC542587 [GRMZM2G028556] or LOC541990 [GRMZM2G146246] or LOC541990 [GRMZM2G146246] or LOC541828 [GRMZM2G096153] or LOC541991 [GRMZM2G129357].
- ATP + Glycine + gamma-L-Glutamyl-L-cysteine -> ADP + Orthophosphate + Glutathione + 2 H+ in the cytoplasm. gamma-L-glutamyl-L-cysteine:glycine ligase (ADP-forming), no gene assigned.
- H2O + Glutathione -> L-Glutamate + Cys-Gly in the cytoplasm. glutathione gamma-glutamylaminopeptidase, encoded by GRMZM2G055452 or LOC100284394 [GRMZM2G017110] or GRMZM2G055452.
- Glutathione + L-Amino acid -> Cys-Gly + (5-L-Glutamyl)-L-amino acid in the cytoplasm. glutathione:L-amino-acid 5-glutamyltransferase, encoded by LOC100193636 [GRMZM2G377341] and LOC100193636 [GRMZM2G377341].
- Glutathione + RX -> Halide + R-S-Glutathione in the cytoplasm. RX:glutathione R-transferase, encoded by LOC100285892 [GRMZM2G124091].
- H2O + R-S-Glutathione -> L-Glutamate + R-S-Cysteinylglycine in the cytoplasm. (5-Glutamyl)-peptide:amino-acid 5-glutamyltransferase, encoded by LOC100283790 [GRMZM2G013478].
- H2O + R-S-Cysteinylglycine -> Glycine + S-Substituted L-cysteine in the cytoplasm. rxn12003, encoded by LOC100284826 [GRMZM2G064695] and LOC100283329 [GRMZM2G039251] and LOC100216609 [GRMZM2G072054].
- NADPH + CO2 + 2-Oxoglutarate -> NADP+ + Isocitrate in the cytoplasm. Isocitrate:NADP+ oxidoreductase (decarboxylating), encoded by (LOC100381818 [GRMZM2G145595] or LOC100383599 [GRMZM2G152958]) or LOC100192900 [GRMZM2G165176].
- NADP+ + Isocitrate <-> NADPH + CO2 + 2-Oxoglutarate in the mitochondrion. Isocitrate:NADP+ oxidoreductase (decarboxylating), no gene assigned.
- NADP+ + Isocitrate <-> NADPH + CO2 + 2-Oxoglutarate in the plastid. Isocitrate:NADP+ oxidoreductase (decarboxylating), encoded by LOC100282861 [GRMZM2G043887] or aos2 [GRMZM2G002178].
- NADP+ + Isocitrate <-> NADPH + CO2 + 2-Oxoglutarate in the peroxisome. Isocitrate:NADP+ oxidoreductase (decarboxylating), no gene assigned.
- H+ + Sulfite + Glutathione disulfide + Hydrogen sulfide -> 2 Glutathione + Thiosulfate in the cytoplasm. Thiosulfate:thiol sulfurtransferase, encoded by aos2 [GRMZM2G002178].
- S-Adenosylmethioninamine + Cadaverine -> 5'-Methylthioadenosine + Aminopropylcadaverine in the cytoplasm. S-adenosylmethioninamine:cadaverine 3-aminopropyltransferase, encoded by GRMZM2G062029 or (GRMZM2G062029 and GRMZM2G062029).
- ROOH + Tryparedoxin <-> H2O + ROH + Tryparedoxin disulfide in the cytoplasm. tryparedoxin:hydroperoxide oxidoreductase, encoded by LOC103646858 [GRMZM2G141383].
- Trypanothione + ROOH <-> H2O + ROH + Trypanothione disulfide in the cytoplasm. trypanothione:hydroperoxide oxidoreductase, encoded by LOC100193695 [GRMZM2G004382].
- Ribonucleoside diphosphate + Tryparedoxin -> H2O + 2'-Deoxyribonucleoside diphosphate + Tryparedoxin disulfide in the cytoplasm. 2'-deoxyribonucleoside-diphosphate:tryparedoxin-disulfide", "2'-oxidoreductase, encoded by LOC100285945 [GRMZM2G132903] and LOC100285945 [GRMZM2G132903].
- Trypanothione + Ribonucleoside diphosphate -> H2O + Trypanothione disulfide + 2'-Deoxyribonucleoside diphosphate in the cytoplasm. 2'-deoxyribonucleoside-diphosphate:trypanothione-disulfide", "2'-oxidoreductase, no gene assigned.

Genes: LOC100381818, LOC100383599, LOC100192900, LOC100282861, aos2, GRMZM2G055452, LOC100284394, LOC541990, LOC100216831, LOC103650740, LOC542587, LOC541828, LOC541991, LOC100193636, LOC100285892, LOC100283790, LOC100284826, LOC100283329, LOC100216609, GRMZM2G062029, LOC103646858, LOC100193695, LOC100285945